Isopentenyl diphosphate biosynthesis via DXP pathway in Escherichia coli O139:H28 (strain E24377A / ETEC)

Class: Isoprenoid biosynthesis

Sub-pathway: isopentenyl diphosphate from 1-deoxy-D-xylulose 5-phosphate
Step 2 of 6: 2-C-methyl-D-erythritol 4-phosphate cytidylyltransferase, gene ispD (EcE24377A_3048), UniProt A7ZQJ1, EC 2.7.7.60
  2-C-methyl-D-erythritol 4-phosphate + CTP + H(+) = 4-CDP-2-C-methyl-D-erythritol + diphosphate [RHEA:13429]
  Evidence for the pathway: by sequence model
Step 3 of 6: 4-diphosphocytidyl-2-C-methyl-D-erythritol kinase, gene ispE (EcE24377A_1356), UniProt A7ZKY2, EC 2.7.1.148
  4-CDP-2-C-methyl-D-erythritol + ATP = 4-CDP-2-C-methyl-D-erythritol 2-phosphate + ADP + H(+) [RHEA:18437]
  Evidence for the pathway: by sequence model
Step 4 of 6: 2-C-methyl-D-erythritol 2,4-cyclodiphosphate synthase, gene ispF (EcE24377A_3047), UniProt A7ZQJ0, EC 4.6.1.12
  4-CDP-2-C-methyl-D-erythritol 2-phosphate = 2-C-methyl-D-erythritol 2,4-cyclic diphosphate + CMP [RHEA:23864]
  Cofactors: a divalent metal cation
  Evidence for the pathway: by sequence model
Step 5 of 6: 4-hydroxy-3-methylbut-2-en-1-yl diphosphate synthase (flavodoxin), gene ispG (EcE24377A_2799), UniProt A7ZPV8, EC 1.17.7.3
  (2E)-4-hydroxy-3-methylbut-2-enyl diphosphate + oxidized [flavodoxin] + H2O + 2 H(+) = 2-C-methyl-D-erythritol 2,4-cyclic diphosphate + reduced [flavodoxin] [RHEA:43604]
  Cofactors: [4Fe-4S] cluster
  Function: Converts 2C-methyl-D-erythritol 2,4-cyclodiphosphate (ME-2,4cPP) into 1-hydroxy-2-methyl-2-(E)-butenyl 4-diphosphate.
  Evidence for the pathway: by sequence model
Step 6 of 6: 4-hydroxy-3-methylbut-2-enyl diphosphate reductase, gene ispH (EcE24377A_0029), UniProt A7ZHB8, EC 1.17.7.4
  isopentenyl diphosphate + 2 oxidized [2Fe-2S]-[ferredoxin] + H2O = (2E)-4-hydroxy-3-methylbut-2-enyl diphosphate + 2 reduced [2Fe-2S]-[ferredoxin] + 2 H(+) [RHEA:24488]
  dimethylallyl diphosphate + 2 oxidized [2Fe-2S]-[ferredoxin] + H2O = (2E)-4-hydroxy-3-methylbut-2-enyl diphosphate + 2 reduced [2Fe-2S]-[ferredoxin] + 2 H(+) [RHEA:24825]
  Cofactors: [4Fe-4S] cluster
  Evidence for the pathway: by sequence model
